SARS-CoV-2 cell entry
Key event 1738, AOP-Wiki

Level of organisation: Cellular
Cell type: cell
Organ: organ
Component: process membrane fusion (GO:0061025), object transmembrane protease serine 2 (PR:000016456), action occurrence
Component: process endocytosis involved in viral entry into host cell (GO:0075509), object cathepsin L1 (human) (PR:P07711), action occurrence
Component: process viral entry into host cell (GO:0046718), object viral genome (GO:0019015), action occurrence
Component: process viral entry into host cell (GO:0046718), object viral protein (PR:000036197), action occurrence
Upstream events: Binding to ACE2
Downstream events: Interferon-I antiviral response, antagonized by SARS-CoV-2; Increased SARS-CoV-2 production
Taxa (evidence): Homo sapiens (high), Manis javanica (low), Canis familiaris (moderate), Macaca fascicularis, Mesocricetus auratus, Mustela putorius furo, Felis catus (moderate), Mustela lutreola (high), Neovison vison (high), Panthera tigris (moderate)
Life stages: All life stages (high)
Sex: Unspecific (high)

Part of:
- Binding of SARS-CoV-2 to ACE2 receptor leading to acute respiratory distress associated mortality (AOP 320, as key event)
- Binding to ACE2 leading to thrombosis and disseminated intravascular coagulation (AOP 379, as key event)
- SARS-CoV-2 infection of olfactory epithelium leading to impaired olfactory function (short-term anosmia) (AOP 394, as key event)
- Binding of Sars-CoV-2 spike protein to ACE 2 receptors expressed on pericytes leads to disseminated intravascular coagulation resulting in cerebrovascular disease (stroke) (AOP 395, as key event)
- SARS-CoV-2 infection leading to hyperinflammation (AOP 406, as key event)
- SARS-CoV-2 infection leading to pyroptosis (AOP 407, as key event)
- Binding of SARS-CoV-2 to ACE2 in enterocytes leads to intestinal barrier disruption (AOP 422, as key event)
- SARS-CoV-2 spike protein binding to ACE2 receptors expressed on pericytes leads to endothelial cell dysfunction, microvascular injury and myocardial infarction. (AOP 426, as key event)
- Binding of SARS-CoV-2 to ACE2 leads to viral infection proliferation (AOP 430, as key event)
- Binding of SARS-CoV-2 to ACE2 leads to hyperinflammation (via cell death) (AOP 468, as key event)

How it works:
Coronavirus is recognized by the binding of S protein on the viral surface and angiotensin-converting enzyme 2 (ACE2) receptor on the cellular membrane, followed by viral entry via processing of S protein by transmembrane serine protease 2 (TMPRSS2) (Hoffmann et al., 2020b). ACE2 is expressed on epithelial cells of the lung and intestine, and also can be found in the heart, kidney, adipose, and male and female reproductive tissues (Lukassen et al., 2020, Lamers et al., 2020, Chen et al., 2020, Jing et al., 2020, Subramanian et al., 2020).
SARS-CoV-2 is an enveloped virus characterized by displaying spike proteins at the viral surface (Juraszek et al., 2021). Spike is critical for viral entry (Hoffmann et al., 2020b) and is the primary target of vaccines and therapeutic strategies, as this protein is the immunodominant target for antibodies (Yuan et al., 2020, Ju et al., 2020, Robbiani et al., 2020, Premkumar et al., 2020, Liu et al., 2020). Spike is composed of S1 and S2 subdomains. S1 contains the N-terminal (NTD) and receptor-binding (RBD) domains, and the S2 contains the fusion peptide (FP), heptad repeat 1 (HR1) and HR2, the transmembrane (TM) and cytoplasmic domains (CD) (Lan et al., 2020). S1 leads to the recognition of the angiotensin-converting enzyme 2 (ACE2) receptor and S2 is involved in membrane fusion (Hoffmann et al., 2020b, Letko et al., 2020, Shang et al., 2020).
Upon binding to ACE2, the spike protein needs to be activated (or primed) through proteolytic cleavage (by a host protease) to allow membrane fusion. Fusion is a key step in viral entry as it is the way to release SARS-CoV-2 genetic material inside the cell. Cleavage happens between its spike’s S1 and S2 domains, liberating S2 that inserts its N-terminal domain into a host cell membrane and mediates membrane fusion (Millet and Whittaker, 2018). Many proteases were identified to activate coronaviruses including furin, cathepsin L, trypsin-like serine proteases TMPRSS2, TMPRSS4, TMPRSS11, and human airway trypsin-like protease (HATs). These may operate at four different stages of the virus infection cycle: (a) pro-protein convertases (e.g., furin) during virus packaging in virus-producing cells, (b) extracellular proteases (e.g., elastase) after virus release into extracellular space, (c) cell surface proteases [e.g., type II transmembrane serine protease (TMPRSS2)] after virus attachment to virus-targeting cells, and (d ) lysosomal proteases (e.g., cathepsin L) after virus endocytosis in virus-targeting cells (Li, 2016). SARS-CoV-2 lipidic envelope may fuse with two distinct membrane types, depending on the host protease(s) responsible for cleaving the spike protein: (i) cell surface following activation by serine proteases such as TMPRSS2 and furin (Hoffmann et al., 2020b); or (ii) endocytic pathway within the endosomal–lysosomal compartments including processing by lysosomal cathepsin L (Yang and Shen, 2020). These flexibility for host cell factors mediating viral entry, highlights that the availability of factors existing in a cell type dictates the mechanism of viral entry (Kawase et al., 2012). When TMPRSS2 (or other serine proteases such as TMPRSS4 (Zang et al., 2020) or human airway trypsin-like protease [HAT] (Bestle et al., 2020a)) is expressed, fusion of the virus with the cell surface membrane is preferred (Shirato et al., 2018), while in their absence, the virus can penetrate the cell by endocytosis (Kawase et al., 2012). A third factor has also been shown to facilitate SARS-CoV-2 entry in cells that have ACE2 and even promote, although to very low levels, SARS-CoV-2 entry in cells that lack ACE2 and TMPRSS2 which is the neuropilin-1 (NRP-1) (Cantuti-Castelvetri et al., 2020). This key event deals with SARS-CoV-2 entry in host cells and is divided in three categories: TMPRSS2, capthesin L and NRP-1.
TMPRSS2 Spike cleavage:
TMPRSS2 (transmembrane serine protease 2, (https://www.ncbi.nlm.nih.gov/gene/7113) is a cell-surface protease (Hartenian et al., 2020) that facilitates entry of viruses into host cells by proteolytically cleaving and activating viral envelope glycoproteins. Viruses found to use this protein for cell entry include Influenza virus and the human coronaviruses HCoV-229E, MERS-CoV, SARS-CoV and SARS-CoV-2 (COVID-19 virus).
TMPRSS2 is a membrane bound serine protease also known as epitheliasin. TMPRSS2 belongs to the S1A class of serine proteases alongside proteins such as factor Xa and trypsin. Whilst there is evidence that TMPRSS2 autoclaves to generate a secreted protease, its physiological function has not been clearly identified. However, it is known to play a crucial role in facilitating entry of coronavirus particles into cells by cleaving the spike protein (Huggins, 2020).
After ACE2 receptor binding, SARS-CoV-2 S proteins can be subsequently cleaved and activated by host cell-surface protease at the S1/S2 and S2’ sites, generating the subunits S1 and S2 that remain non-covalently linked. Cleavage leads to activation of the S2 domain that drives fusion of the viral and host membranes (Hartenian et al., 2020, Walls et al., 2016). For other coronaviruses, processing of spike was proposed to be sequential with S1/S2 cleavage preceding that of S2. Cleavage at S1/S2 may be crucial for inducing conformational changes required for receptor binding or exposure of the S2 site to host proteases.
The S1/S2 site of SARS-CoV-2 S protein contains an insertion of four amino acids providing a minimal furin cleavage site (RRAR685↓) (that is absent in SARS-CoV). Interestingly, the furin cleavage site has been implicated in increased viral pathogensis (Bestle et al., 2020b, Huggins, 2020). Processing of the spike protein by furin at the S1/S2 cleavage site is thought to occur following viral replication in the endoplasmic reticulum Golgi intermediate compartment (ERGIC) (Hasan et al., 2020). The spike S2’ cleavage site of SARS-CoV-2 possesses a paired dibasic motif with a single KR segment (KR815↓) (as SARS-CoV) that is recognized by trypsin-like serine proteases such as TMPRSS2. The current data support a model for SARS-CoV-2 entry in which furin-mediated cleavage at the S1/S2 site pre-primes spike during biogenesis, facilitating the activation for membrane fusion by a second cleavage event at S2’ by TMPRSS2 following ACE2 binding (Bestle et al., 2020b, Johnson et al., 2020).
Virus | S1/S2 site | S2’ site
SARS-CoV-2 | TNSPRRAR|SVA | PSKPSKR|SFIEDL
SARS-CoV | S----LLR|STS | PLKPTKR|SFIEDL
Camostat mesylate, an inhibitor of TMPRSS2, blocks SARS-CoV-2 infection of lung cells like Calu-3 cells but not Huh7.5 and Vero E6 cells. Cell entry was assessed using a viral isolate and viral pseudotypes (artificial viruses) expressing the COVID-19 spike (S) protein. The ability of the viral pseudotypes (expressing S protein from SARS-CoV and SARS-CoV-2) to enter human and animal cell lines was demonstrated, showing that SARS-CoV-2 can enter similar cell lines as SARS-CoV. Amino acid analysis and cell culture experiments showed that, like SARS-CoV, SARS-CoV-2 spike protein binds to human and bat angiotensin-converting enzyme 2 (ACE2) and uses a cellular protease TMPRSS2 for priming. Priming activates the spike protein to facilitate viral fusion and entry into cells. Cell culture experiments were performed using immortalized cell lines and primary human lung cells (Hoffmann et al., 2020b, Rahman et al., 2020).
Spike binding to neuropilin-1:
Neuropilin-1 (NRP1) is a transmembrane glycoprotein that serves as a cell surface receptor for semaphorins and various ligands involved in angiogenesis in vertebrates. NRP1 is expressed in neurons, blood vessels (endothelial cells), immune cells and many other cell types in the mammalian body (maternal fetal interface) and binds a range of structurally and functionally diverse extracellular ligands to modulate organ development and function (Raimondi et al., 2016). NRP1 is well described as a co-receptor for members of the class 3 semaphorins (SEMA3) or vascular endothelial growth factors (VEGFs) (Gelfand et al., 2014). Structurally, NRP1 comprises seven sub-domains, of which the first five are extracellular; two CUB domains (a1 and a2), two coagulation factor V/VIII domains (FV/VIII; b1 and b2) and a meprin, A5 μ-phosphatase domain (MAM; c). NRP1 contains only a short cytosolic tail with a PDZ-binding domain lacking internal signaling activity. The different ligand families bind to different sites of NRP1; SEMA3A binding requires the first three sub-domains of NRP1 (a1, a2, and b1), whereas binding of VEGF-A requires the b1 and b2 domains (Muhl et al., 2017). Additional studies conducted by means of in silico computational technology to identify and validate inhibitors of the interaction between NRP1 and SARS-CoV-2 Spike protein are reported in (Perez-Miller et al., 2020). Represents a schematic picture of VEGF-A triggered phosphorylation of VEGF-R2. Screening of NRP-1/VEGF-A165 inhibitors by in-cell Western (Perez-Miller et al., 2020).v NRP1 acts as a co-receptor for SARS-CoV-2.
NRP1 is a receptor for furin-cleaved SARS-CoV-2 spike peptide (Cantuti-Castelvetri et al., 2020, Daly et al., 2020, Johnson et al., 2020). Blockade of NRP1 reduces infectivity and entry, and alteration of the furin site leads to loss of NRP1 dependence, reduced replication in Calu3, augmented replication in Vero E6, and attenuated disease in a hamster pathogenesis disease model (Johnson et al., 2020). In fact, a small sequence of amino acids was found that appeared to mimic a protein sequence found in human proteins that interact with NRP1. The spike protein of SARS-CoV-2 binding with NRP1 aids viral infection of human cells. This was confirmed by applying a range of structural and biochemical approaches to establish that the spike protein of SARS-CoV-2 does indeed bind to NRP1. The host protease furin cleaves the full-length precursor S glycoprotein into two associated polypeptides: S1 and S2. Cleavage of S generates a polybasic RRAR C-terminal sequence on S1, which conforms to a C-end rule (CendR) motif that binds to cell surface neuropilin-1 (NRP1) and neuropilin-2 (NRP2) receptors. It was reported that the S1 CendR motif directly bound NRP1 by X-ray crystallography and biochemical approaches. Blocking this interaction using RNAi or selective inhibitors reduced SARS-CoV-2 entry and infectivity in cell culture (Daly et al., 2020).
NRP1, known to bind furin-cleaved substrates, significantly potentiates SARS-CoV-2 infectivity, which was revealed by a monoclonal blocking antibody against NRP1. It was found that a SARS-CoV-2 mutant with an altered furin cleavage site did not depend on NRP1 for infectivity. Pathological analysis of olfactory epithelium obtained from human COVID-19 autopsies revealed that SARS-CoV-2 infected NRP1-positive cells faced the nasal cavity (Cantuti-Castelvetri et al., 2020). Furthermore, it has been found that NRP1 is a new potential SARS‑CoV‑2 infection mediator implicated in the neurologic features and central nervous system involvement of COVID‑19. Preclinical studies have suggested that NRP1, a transmembrane receptor that lacks a cytosolic protein kinase domain and exhibits high expression in the respiratory and olfactory epithelium, may also be implicated in COVID‑19 by enhancing the entry of SARS‑CoV‑2 into the brain through the olfactory epithelium. NRP1 is also expressed in the CNS, including olfactory‑related regions such as the olfactory tubercles and paraolfactory gyri. Supporting the potential role of NRP1 as an additional SARS‑CoV‑2 infection mediator implicated in the neurologic manifestations of COVID‑19. Accordingly, the neurotropism of SARS‑CoV‑2 via NRP1‑expressing cells in the CNS merits further investigation (Davies et al., 2020).
Up-regulation of NRP1 protein in diabetic kidney cells hints at its importance in a population at risk of severe COVID-19. Involvement of NRP-1 in immune function is compelling, given the role of an exaggerated immune response in disease severity and deaths due to COVID-19. NRP-1 has been suggested to be an immune checkpoint of T cell memory. It is unknown whether involvement and up-regulation of NRP-1 in COVID-19 may translate into disease outcome and long-term consequences, including possible immune dysfunction (Mayi et al., 2021).
The main feature of NRP1 co-receptor is to form complexes with multiple other receptors. Hence, there is a competition between receptors to complex with NRP-1, which may determine their abilities both quantitatively and qualitatively to transduce signals. It is tempting to hypothesize that the occupancy of NRP-1 with one receptor may thus decrease its availability for virus entry. Recent proteomics work has shown that NRP-1 can form a complex with the α7 nicotinic receptor in mice. Both receptors are expressed in the human nasal and pulmonary epithelium (Mayi et al., 2021).
NRP1, is highly expressed in the respiratory and olfactory epithelium; it is also expressed in the CNS, including olfactory related regions such as the olfactory tubercles and paraolfactory gyri (Davies et al., 2020).
More information on tissue distribution and protein expression of NRP1 can be found in https://www.proteinatlas.org/ENSG000000992 50-NRP1
Spike entry via lysosomal cathepsins and endocytosis:
Evidence shows the role of TMPRSS2 and other serine proteases in activating the coronavirus spike protein for plasma membrane fusion. However, studies using various cell culture systems showed that SARS-CoV2 could enter cells via an alternative endosomal–lysosomal pathway. Evidence came from studies demonstrating that lysosomotropic agents reduced SARS-CoV replication in cells lacking TMPRSS2 and other studies, using highly potent and specific small-molecule cathepsin inhibitors, to understand the role of cathepsins in processing and activating the spike for membrane fusion, mainly of cathepsin L (one of the 11 cathepsins) (Rossi et al., 2004, Simmons et al., 2005). SARS-CoV-2 and other coronaviruses can establish infection through endosomal entry in commonly used in vitro cell culture systems. Of relevance, inhibitors of the endosomal pathway, as the cathepsin inhibitor Z-FA-FMK and PIKfyve inhibitor apilimod, blocked viral entry in Huh7.5 and Vero E6 cells but not Calu-3 cells.
Viral entry leads to delivery of virion proteins and translation of viral proteins immediately:
Coronavirus is a class of viruses that have single-stranded positive-sense RNA genomes in their envelopes [Kim D, et al., 2020]. The virus contains a 29.7 kB positive-sense RNA genome flanked by 5' and 3' untranslated regions of 265 and 342 nucleotides, respectively that contain cis-acting secondary RNA structures essential for RNA synthesis [Huston N. C. et al., 2021]. The genome just prior to the 5′ end contains the transcriptional regulatory sequence leader (TRS-L) [Budzilowicx C.J., et al., 1985]. The SARS-CoV genome is polycistronic and contains 14 open reading frames (ORFs) that are expressed by poorly understood mechanisms [Snijder E. J., et al., 2003]. Preceding each ORF there are other TRSs called the body TRS (TRS B). The 5′ two-thirds of the genome contains two large, overlapping, nonstructural ORFs and the 3′ third contains the remainder ORFs [Di H., et al., 2018]. Genome expression starts with the translation of two large ORFs of the 5’ two-thirds: ORF1a of 4382 amino acids and ORF1ab of 7073 amino acid that occurs via a programmed (- 1) ribosomal frameshifting [Snijder E. J., et al., 2003], yielding pp1a and pp1ab. These two polyproteins are cleaved into 16 subunits by two viral proteinases encoded by ORF1a, nsp3, and nsp5 that contain a papain-like protease domain and a 3C-like protease domain [Sacco M. D. et al., 2020]. The processing products are a group of replicative enzymes, named nsp1-nsp16, that assemble into a viral replication and transcription complex (RTC) associated with membranes of endoplasmic reticulum (ER) with the help of various membrane-associated viral proteins [Klein S., et al., 2021, Snijder E. J., et al., 2020, V'Kovski P. , et al., 2021]. This association leads to replication factories or organelles, that are originate new membranous structures that are observed by electron mciroscopy . They are a feature of all coronaviridae and the site of viral replication and transcription hidden from innate immune molecules.

How it is measured or detected:
SARS-CoV2 entry can be determined by many different ways:
1) quantitative RT-PCR specific to the subgenomic mRNA of the N transcript, in cells manipulated with host factors that express of not TMPRSS2, cathepsinL, neuropilin-1, hACE2 [Glowacka I, et al. (2011)], or exogenous addition of HAT or furin.
2) using spike-pseudotyped viral particles expressing GFP/luciferase/bgalactosidase and comparing with vesicular stomatitis virus G seudotyped particles expressing the same reporter analysed in manipulated cultured with cell lines, followed by determining fluorescence, biolumincescence, luciferase activity in cell lysates [Hoffmann M, et al. (2020)].
TMPRSS2:
TMPRSS2 gene expression can be measured by RNAseq and microarray (Baughn et al., 2020).
Expression levels of TMPRSS2 can be measured by RNA in situ hybridization (RNA-ISH) (Qiao et al., 2020)
NRP-1:
Several methods have been identified in the literature for measuring and detecting NRP1 receptor binding. Briefly described:
- X-ray crystallography and biochemical approaches help to show that the S1 CendR motif directly bound NRP1 (1). Binding of the S1 fragment to NRP1 was assessed and ability of SARS-CoV-2 to use NRP1 to infect cells was measured in angiotensin-converting enzyme-2 (ACE-2)-expressing cell lines by knocking out NRP1 expression, blocking NRP1 with 3 different anti-NRP1 monoclonal antibodies, or using NRP1 small molecule antagonists (Centers for Disease Control and Prevention, 2020, Daly et al., 2020).
Key findings (Centers for Disease Control and Prevention, 2020, Daly et al., 2020):
• The S1 fragment of the cleaved SARS-CoV-2 spike protein binds to the cell surface receptor neuropilin-1 (NRP1).
• SARS-CoV-2 utilizes NRP1 for cell entry as evidenced by decreased infectivity of cells in the presence of: NRP1 deletion (p <0.01). Three different anti-NRP1 monoclonal antibodies (p <0.001). Selective NRP1 antagonist, EG00229 (p <0.01).
- Cell lines were modified to express ACE2 and TMPRSS2, the two known SARS-CoV-2 host factors, and NRP1 to assess the contribution of NRP1 to infection. Autopsy specimens from multiple airway sites were stained with antibodies against SARS-CoV-2 proteins, ACE2, and NRP1, to visualize co-localization of proteins (6, 15).
Key findings (Cantuti-Castelvetri et al., 2020, Centers for Disease Control and Prevention, 2020):
• Infectivity of cells expressing angiotensin converting enzyme-2 (ACE2, receptor for SARS-CoV-2), transmembrane protease serine-2 (TSS2, primes the Spike [S] protein), and neuropilin-1 (NRP1) with pseudovirus expressing the SARS-CoV-2 S1 protein was approximately 3-fold higher than in cells expressing either ACE2 or TSS2 alone (p<0.05).
• Analysis of autopsy tissue from COVID-19 patients showed co-localization of the SARS-CoV-2 spike (S) protein and NRP1 in olfactory and respiratory epithelium.
Virtual screen of nearly 0.5 million compounds against the NRP-1 CendR site, resulting in nearly 1,000 hits. A pharmacophore model was derived from the identified ligands, considering both steric and electronic requirements. Preparation of receptor protein and grid for virtual screening, docking of known NRP-1 targeting compounds, ELISA based NRP1-VEGF-A165 protein binding assay; more details on methodology in the referenced paper (Perez-Miller et al., 2020)

Taxonomic applicability:
TMPRSS2 vertebrates (Lam et al., 2020)
NRP1 in human & rodents (but also present in monkey and other vertebrates (Lu and Meng, 2015)
The ability for SARS-CoV-2 to use multiple host pathways for viral entry, means that it is critical to map which viral entry pathway is prevalent in specific cell types. This is key for understanding coronavirus biology, but also use informed decisions to select cells for cell-based genetic and small-molecule screens and to interpret data. In fact, a combination of protease inhibitors that block both TRMPSS2 and cathepsin L is the most efficient combination to block coronavirus infection (Yamamoto et al., 2020, Shang et al., 2020, Shirato et al., 2018). In accordance, SARS-CoV-2 entry processes are highly dependent on endocytosis and endocytic maturation in cells that do not express TMPRSS2, such as VeroE6 or 293T cells (Murgolo et al., 2021, Kang et al., 2020, Mirabelli et al., 2020, Riva et al., 2020). However, even in these cells, heterologous expression of TMPRSS2 abrogates the pharmacological blockade of cathepsin inhibitors (Kawase et al., 2012, Hoffmann et al., 2020a). Treatment of SARS-CoV-2 with trypsin enables viral cell surface entry, even when TMPRSS2 is absent. Moreover, TMPRSS2 is more efficient to promote viral entry than cathepsins (Lamers et al., 2020), as when both factors are present,d cathepsin inhibitors are less effective than TMPRSS2 inhibitors (Hoffmann et al., 2020b). Therefore it is critical to map which cells contain the different types of proteases.
In summary, TMPRSS2 appears to be expressed in a wide range of healthy adult organs, but in restricted cell types, including:
- AT2 and clara cells of lungs
- sinusoidal endothelium, and hepatocyte of the liver,
- endocrine cells of the prostate,
- goblet cells , and enterocytes of the small intestine,
- intercalated cells, and the proximal tubular of the kidney.
- Ciliated, secretory and suprabasal of nasal
- spermatogonial stem cells of testes
- cyto tropoblast and peri vascular cells of placenta
- The nasal epithelium expresses various combinations of factors that, in principle, could facilitate SARS-CoV-2 infection, but it also expresses robust basal levels of RFs, which may act as a strong protective barrier in this tissue.
There is a shift in TMPRSS2 regulation during nasal epithelium differentiation in young individuals that is not occurring in old individuals (Lin et al., 1999, Lucas et al., 2008, Singh et al., 2020).
Only a small minority of human respiratory and intestinal cells have genes that express both ACE2 and TMPRSS2. Amongst the ones that do, three main cell types were identified: A) lung cells called type II pneumocytes (which help maintain air sacs, known as alveoli); B) intestinal cells called enterocytes, which help the body absorb nutrients; and C) goblet cells in the nasal passage, which secrete mucus (Ziegler et al., 2020).
The clinical manifestations of COVID‐19 include not only complications from acute myocardial injury, elevated liver enzymes, and acute kidney injury in patients presenting to hospitals, but also gastrointestinal symptoms in community patients experiencing milder forms of the disease (Madjid et al., 2020, Pan et al., 2020).
NRP-1:
All life stages
The expression of isoforms 1 (NRP1) and 2 (NRP2) does not seem to overlap. Isoform 1 is expressed by the blood vessels of different tissues. In the developing embryo it is found predominantly in the nervous system. In adult tissues, it is highly expressed in heart and placenta; moderately in lung, liver, skeletal muscle, kidney and pancreas; and low in adult brain. Isoform 2 is found in liver hepatocytes, kidney distal and proximal tubules. Expressed in colon and 234 other tissues with Low tissue specificity (UniProtKB).
The expression of NRP1 protein in gastric cancer was not related to gender or age (Cao et al., 2020).
Sex Applicability:
TMPRSS2:
Androgen receptors (ARs) play a key role in the transcription of TMPRSS2 (Fig. 1). This may explain the predominance of males to COVID-19 infection, fatality, and severity because males tend to have a higher expression and activation of ARs than females, which is due to the presence of dihydrotestosterone (DHT).
Regulation of COVID-19 severity and fatality by sex hormones. Females have aromatase, the enzyme that converts androgen substrates into estrogen. On the other hand, males have steroid 5α reductase, the enzyme that is responsible for the conversion of testosterone into dihydrotestosterone (DHT). In case of males, DHT activates androgen receptor (AR) that binds to the androgen response element (ARE) present in the promoter of TMPRSS2 gene, leading to its transcription. This ultimately results into enhanced processing of viral spike protein for greater entry and spread of SARS-CoV-2 into host cells. On the other hand,in females, estrogen activates estrogen receptor (ER), which binds to the estrogen response element (ERE) present in the promoter of eNOS gene to drive its transcription and catalyze the formation of nitric oxide (NO) from L-arginine. This NO is involved in vasodilation as well as inhibition of viral replication.
NRP-1:
For more information difference of NRP1 expression between male and female see https://www.proteinatlas.org/ENSG00000099250-NRP1/tissue.
The expression of NRP1 protein in gastric cancer was not related to gender, age. The expression of NRP1 protein in gastric cancer is closely correlated to clinical stage, tumor size, TNM stage, differentiation, and lymph node metastasis (Cao et al., 2020).
SARS-CoV-2 Spike protein co-opts VEGF-A/Neuropilin-1 receptor signalling to induce analgesia had same results on both male and female rodents (Moutal et al., 2020).

References:
BAUGHN, L. B., SHARMA, N., ELHAIK, E., SEKULIC, A., BRYCE, A. H. & FONSECA, R. 2020. Targeting TMPRSS2 in SARS-CoV-2 Infection. Mayo Clin Proc, 95, 1989-1999.
BESTLE, D., HEINDL, M. R., LIMBURG, H., VAN LAM VAN, T., PILGRAM, O., MOULTON, H., STEIN, D. A., HARDES, K., EICKMANN, M., DOLNIK, O., ROHDE, C., KLENK, H.-D., GARTEN, W., STEINMETZER, T. & BÖTTCHER-FRIEBERTSHÄUSER, E. 2020a. TMPRSS2 and furin are both essential for proteolytic activation of SARS-CoV-2 in human airway cells. Life Science Alliance, 3.
BESTLE, D., HEINDL, M. R., LIMBURG, H., VAN LAM VAN, T., PILGRAM, O., MOULTON, H., STEIN, D. A., HARDES, K., EICKMANN, M., DOLNIK, O., ROHDE, C., KLENK, H. D., GARTEN, W., STEINMETZER, T. & BOTTCHER-FRIEBERTSHAUSER, E. 2020b. TMPRSS2 and furin are both essential for proteolytic activation of SARS-CoV-2 in human airway cells. Life Sci Alliance, 3.
BUDZILOWICZ, C.J., WILCZYNSKI, S.P., AND WEISS, S.R. (1985). Three intergenic regions of coronavirus mouse hepatitis virus strain A59 genome RNA contain a common nucleotide sequence that is homologous to the 3' end of the viral mRNA leader sequence. J Virol 53, 834-840.
CANTUTI-CASTELVETRI, L., OJHA, R., PEDRO, L. D., DJANNATIAN, M., FRANZ, J., KUIVANEN, S., VAN DER MEER, F., KALLIO, K., KAYA, T., ANASTASINA, M., SMURA, T., LEVANOV, L., SZIROVICZA, L., TOBI, A., KALLIO-KOKKO, H., OSTERLUND, P., JOENSUU, M., MEUNIER, F. A., BUTCHER, S. J., WINKLER, M. S., MOLLENHAUER, B., HELENIUS, A., GOKCE, O., TEESALU, T., HEPOJOKI, J., VAPALAHTI, O., STADELMANN, C., BALISTRERI, G. & SIMONS, M. 2020. Neuropilin-1 facilitates SARS-CoV-2 cell entry and infectivity. Science, 370, 856-860.
CAO, H., LI, Y., HUANG, L., BAI, B. & XU, Z. 2020. Clinicopathological Significance of Neuropilin 1 Expression in Gastric Cancer: A Meta-Analysis. Dis Markers, 2020, 4763492.
CENTERS FOR DISEASE CONTROL AND PREVENTION, U. S. D. O. H. A. H. S. 2020. Covid-19 Science Update 2020.
CHEN, L., LI, X., CHEN, M., FENG, Y. & XIONG, C. 2020. The ACE2 expression in human heart indicates new potential mechanism of heart injury among patients infected with SARS-CoV-2. Cardiovasc Res, 116, 1097-1100.
DALY, J. L., SIMONETTI, B., KLEIN, K., CHEN, K. E., WILLIAMSON, M. K., ANTON-PLAGARO, C., SHOEMARK, D. K., SIMON-GRACIA, L., BAUER, M., HOLLANDI, R., GREBER, U. F., HORVATH, P., SESSIONS, R. B., HELENIUS, A., HISCOX, J. A., TEESALU, T., MATTHEWS, D. A., DAVIDSON, A. D., COLLINS, B. M., CULLEN, P. J. & YAMAUCHI, Y. 2020. Neuropilin-1 is a host factor for SARS-CoV-2 infection. Science, 370, 861-865.
DAVIES, J., RANDEVA, H. S., CHATHA, K., HALL, M., SPANDIDOS, D. A., KARTERIS, E. & KYROU, I. 2020. Neuropilin1 as a new potential SARSCoV2 infection mediator implicated in the neurologic features and central nervous system involvement of COVID19. Mol Med Rep, 22, 4221-4226.
DI, H., MCINTYRE, A.A., AND BRINTON, M.A. (2018). New insights about the regulation of Nidovirus subgenomic mRNA synthesis. Virology 517, 38-43.
GELFAND, M. V., HAGAN, N., TATA, A., OH, W. J., LACOSTE, B., KANG, K. T., KOPYCINSKA, J., BISCHOFF, J., WANG, J. H. & GU, C. 2014. Neuropilin-1 functions as a VEGFR2 co-receptor to guide developmental angiogenesis independent of ligand binding. Elife, 3, e03720.
HARTENIAN, E., NANDAKUMAR, D., LARI, A., LY, M., TUCKER, J. M. & GLAUNSINGER, B. A. 2020. The molecular virology of coronaviruses. J Biol Chem, 295, 12910-12934.
HASAN, A., PARAY, B. A., HUSSAIN, A., QADIR, F. A., ATTAR, F., AZIZ, F. M., SHARIFI, M., DERAKHSHANKHAH, H., RASTI, B., MEHRABI, M., SHAHPASAND, K., SABOURY, A. A. & FALAHATI, M. 2020. A review on the cleavage priming of the spike protein on coronavirus by angiotensin-converting enzyme-2 and furin. J Biomol Struct Dyn, 1-9.
HOFFMANN, M., KLEINE-WEBER, H. & POHLMANN, S. 2020a. A Multibasic Cleavage Site in the Spike Protein of SARS-CoV-2 Is Essential for Infection of Human Lung Cells. Mol Cell, 78, 779-784 e5.
HOFFMANN, M., KLEINE-WEBER, H., SCHROEDER, S., KRUGER, N., HERRLER, T., ERICHSEN, S., SCHIERGENS, T. S., HERRLER, G., WU, N. H., NITSCHE, A., MULLER, M. A., DROSTEN, C. & POHLMANN, S. 2020b. SARS-CoV-2 Cell Entry Depends on ACE2 and TMPRSS2 and Is Blocked by a Clinically Proven Protease Inhibitor. Cell, 181, 271-280 e8.
HUGGINS, D. J. 2020. Structural analysis of experimental drugs binding to the SARS-CoV-2 target TMPRSS2. J Mol Graph Model, 100, 107710.
HUSTON, N.C., WAN, H., STRINE, M.S., DE CESARIS ARAUJO TAVARES, R., WILEN, C.B., AND PYLE, A.M. (2021). Comprehensive in vivo secondary structure of the SARS-CoV-2 genome reveals novel regulatory motifs and mechanisms. Mol Cell 81, 584-598 e585.
JING, Y., RUN-QIAN, L., HAO-RAN, W., HAO-RAN, C., YA-BIN, L., YANG, G. & FEI, C. 2020. Potential influence of COVID-19/ACE2 on the female reproductive system. Mol Hum Reprod, 26, 367-373.
JOHNSON, B. A., XIE, X., KALVERAM, B., LOKUGAMAGE, K. G., MURUATO, A., ZOU, J., ZHANG, X., JUELICH, T., SMITH, J. K., ZHANG, L., BOPP, N., SCHINDEWOLF, C., VU, M., VANDERHEIDEN, A., SWETNAM, D., PLANTE, J. A., AGUILAR, P., PLANTE, K. S., LEE, B., WEAVER, S. C., SUTHAR, M. S., ROUTH, A. L., REN, P., KU, Z., AN, Z., DEBBINK, K., SHI, P. Y., FREIBERG, A. N. & MENACHERY, V. D. 2020. Furin Cleavage Site Is Key to SARS-CoV-2 Pathogenesis. bioRxiv.
JU, B., ZHANG, Q., GE, J., WANG, R., SUN, J., GE, X., YU, J., SHAN, S., ZHOU, B., SONG, S., TANG, X., YU, J., LAN, J., YUAN, J., WANG, H., ZHAO, J., ZHANG, S., WANG, Y., SHI, X., LIU, L., ZHAO, J., WANG, X., ZHANG, Z. & ZHANG, L. 2020. Human neutralizing antibodies elicited by SARS-CoV-2 infection. Nature, 584, 115-119.
JURASZEK, J., RUTTEN, L., BLOKLAND, S., BOUCHIER, P., VOORZAAT, R., RITSCHEL, T., BAKKERS, M. J. G., RENAULT, L. L. R. & LANGEDIJK, J. P. M. 2021. Stabilizing the closed SARS-CoV-2 spike trimer. Nat Commun, 12, 244.
KANG, Y.-L., CHOU, Y.-Y., ROTHLAUF, P. W., LIU, Z., SOH, T. K., CURETON, D., CASE, J. B., CHEN, R. E., DIAMOND, M. S., WHELAN, S. P. J. & KIRCHHAUSEN, T. 2020. Inhibition of PIKfyve kinase prevents infection by Zaire ebolavirus and SARS-CoV-2. bioRxiv, 2020.04.21.053058.
KAWASE, M., SHIRATO, K., VAN DER HOEK, L., TAGUCHI, F. & MATSUYAMA, S. 2012. Simultaneous treatment of human bronchial epithelial cells with serine and cysteine protease inhibitors prevents severe acute respiratory syndrome coronavirus entry. J Virol, 86, 6537-45.
KIM, D., LEE, J.Y., YANG, J.S., KIM, J.W., KIM, V.N., AND CHANG, H. (2020). The Architecture of SARS-CoV-2 Transcriptome. Cell 181, 914-921 e910.
KLEIN, S., CORTESE, M., WINTER, S.L., WACHSMUTH-MELM, M., NEUFELDT, C.J., CERIKAN, B., STANIFER, M.L., BOULANT, S., BARTENSCHLAGER, R., AND CHLANDA, P. (2020). SARS-CoV-2 structure and replication characterized by in situ cryo-electron tomography. Nat Commun 11, 5885.
LAM, S. D., BORDIN, N., WAMAN, V. P., SCHOLES, H. M., ASHFORD, P., SEN, N., VAN DORP, L., RAUER, C., DAWSON, N. L., PANG, C. S. M., ABBASIAN, M., SILLITOE, I., EDWARDS, S. J. L., FRATERNALI, F., LEES, J. G., SANTINI, J. M. & ORENGO, C. A. 2020. SARS-CoV-2 spike protein predicted to form complexes with host receptor protein orthologues from a broad range of mammals. Sci Rep, 10, 16471.
LAMERS, M. M., BEUMER, J., VAN DER VAART, J., KNOOPS, K., PUSCHHOF, J., BREUGEM, T. I., RAVELLI, R. B. G., PAUL VAN SCHAYCK, J., MYKYTYN, A. Z., DUIMEL, H. Q., VAN DONSELAAR, E., RIESEBOSCH, S., KUIJPERS, H. J. H., SCHIPPER, D., VAN DE WETERING, W. J., DE GRAAF, M., KOOPMANS, M., CUPPEN, E., PETERS, P. J., HAAGMANS, B. L. & CLEVERS, H. 2020. SARS-CoV-2 productively infects human gut enterocytes. Science, 369, 50-54.
LAN, J., GE, J., YU, J., SHAN, S., ZHOU, H., FAN, S., ZHANG, Q., SHI, X., WANG, Q., ZHANG, L. & WANG, X. 2020. Structure of the SARS-CoV-2 spike receptor-binding domain bound to the ACE2 receptor. Nature, 581, 215-220.
LETKO, M., MARZI, A. & MUNSTER, V. 2020. Functional assessment of cell entry and receptor usage for SARS-CoV-2 and other lineage B betacoronaviruses. Nat Microbiol, 5, 562-569.
LI, F. 2016. Structure, Function, and Evolution of Coronavirus Spike Proteins. Annu Rev Virol, 3, 237-261.
LIN, B., FERGUSON, C., WHITE, J. T., WANG, S., VESSELLA, R., TRUE, L. D., HOOD, L. & NELSON, P. S. 1999. Prostate-localized and androgen-regulated expression of the membrane-bound serine protease TMPRSS2. Cancer Res, 59, 4180-4.
LIU, L., WANG, P., NAIR, M. S., YU, J., RAPP, M., WANG, Q., LUO, Y., CHAN, J. F., SAHI, V., FIGUEROA, A., GUO, X. V., CERUTTI, G., BIMELA, J., GORMAN, J., ZHOU, T., CHEN, Z., YUEN, K. Y., KWONG, P. D., SODROSKI, J. G., YIN, M. T., SHENG, Z., HUANG, Y., SHAPIRO, L. & HO, D. D. 2020. Potent neutralizing antibodies against multiple epitopes on SARS-CoV-2 spike. Nature, 584, 450-456.
LU, Y. & MENG, Y. G. 2015. Quantitation of Circulating Neuropilin-1 in Human, Monkey, Mouse, and Rat Sera by ELISA. Methods Mol Biol, 1332, 39-48.
LUCAS, J. M., TRUE, L., HAWLEY, S., MATSUMURA, M., MORRISSEY, C., VESSELLA, R. & NELSON, P. S. 2008. The androgen-regulated type II serine protease TMPRSS2 is differentially expressed and mislocalized in prostate adenocarcinoma. J Pathol, 215, 118-25.
LUKASSEN, S., CHUA, R. L., TREFZER, T., KAHN, N. C., SCHNEIDER, M. A., MULEY, T., WINTER, H., MEISTER, M., VEITH, C., BOOTS, A. W., HENNIG, B. P., KREUTER, M., CONRAD, C. & EILS, R. 2020. SARS-CoV-2 receptor ACE2 and TMPRSS2 are primarily expressed in bronchial transient secretory cells. EMBO J, 39, e105114.
MADJID, M., SAFAVI-NAEINI, P., SOLOMON, S. D. & VARDENY, O. 2020. Potential Effects of Coronaviruses on the Cardiovascular System: A Review. JAMA Cardiol, 5, 831-840.
MAYI, B. S., LEIBOWITZ, J. A., WOODS, A. T., AMMON, K. A., LIU, A. E. & RAJA, A. 2021. The role of Neuropilin-1 in COVID-19. PLoS Pathog, 17, e1009153.
MILLET, J. K. & WHITTAKER, G. R. 2018. Physiological and molecular triggers for SARS-CoV membrane fusion and entry into host cells. Virology, 517, 3-8.
MIRABELLI, C., WOTRING, J. W., ZHANG, C. J., MCCARTY, S. M., FURSMIDT, R., FRUM, T., KADAMBI, N. S., AMIN, A. T., O’MEARA, T. R., PRETTO, C. D., SPENCE, J. R., HUANG, J., ALYSANDRATOS, K. D., KOTTON, D. N., HANDELMAN, S. K., WOBUS, C. E., WEATHERWAX, K. J., MASHOUR, G. A., O’MEARA, M. J. & SEXTON, J. Z. 2020. Morphological Cell Profiling of SARS-CoV-2 Infection Identifies Drug Repurposing Candidates for COVID-19. bioRxiv, 2020.05.27.117184.
MOUTAL, A., MARTIN, L. F., BOINON, L., GOMEZ, K., RAN, D., ZHOU, Y., STRATTON, H. J., CAI, S., LUO, S., GONZALEZ, K. B., PEREZ-MILLER, S., PATWARDHAN, A., IBRAHIM, M. M. & KHANNA, R. 2020. SARS-CoV-2 Spike protein co-opts VEGF-A/Neuropilin-1 receptor signaling to induce analgesia. bioRxiv.
MUHL, L., FOLESTAD, E. B., GLADH, H., WANG, Y., MOESSINGER, C., JAKOBSSON, L. & ERIKSSON, U. 2017. Neuropilin 1 binds PDGF-D and is a co-receptor in PDGF-D-PDGFRbeta signaling. J Cell Sci, 130, 1365-1378.
MUKHERJEE, S. & PAHAN, K. 2021. Is COVID-19 Gender-sensitive? J Neuroimmune Pharmacol, 16, 38-47.
MURGOLO, N., THERIEN, A. G., HOWELL, B., KLEIN, D., KOEPLINGER, K., LIEBERMAN, L. A., ADAM, G. C., FLYNN, J., MCKENNA, P., SWAMINATHAN, G., HAZUDA, D. J. & OLSEN, D. B. 2021. SARS-CoV-2 tropism, entry, replication, and propagation: Considerations for drug discovery and development. PLoS Pathog, 17, e1009225.
PAN, X. W., XU, D., ZHANG, H., ZHOU, W., WANG, L. H. & CUI, X. G. 2020. Identification of a potential mechanism of acute kidney injury during the COVID-19 outbreak: a study based on single-cell transcriptome analysis. Intensive Care Med, 46, 1114-1116.
PEREZ-MILLER, S., PATEK, M., MOUTAL, A., CABEL, C. R., THORNE, C. A., CAMPOS, S. K. & KHANNA, R. 2020. In silico identification and validation of inhibitors of the interaction between neuropilin receptor 1 and SARS-CoV-2 Spike protein. bioRxiv.
PREMKUMAR, L., SEGOVIA-CHUMBEZ, B., JADI, R., MARTINEZ, D. R., RAUT, R., MARKMANN, A., CORNABY, C., BARTELT, L., WEISS, S., PARK, Y., EDWARDS, C. E., WEIMER, E., SCHERER, E. M., ROUPHAEL, N., EDUPUGANTI, S., WEISKOPF, D., TSE, L. V., HOU, Y. J., MARGOLIS, D., SETTE, A., COLLINS, M. H., SCHMITZ, J., BARIC, R. S. & DE SILVA, A. M. 2020. The receptor binding domain of the viral spike protein is an immunodominant and highly specific target of antibodies in SARS-CoV-2 patients. Sci Immunol, 5.
QIAO, Y., WANG, X. M., MANNAN, R., PITCHIAYA, S., ZHANG, Y., WOTRING, J. W., XIAO, L., ROBINSON, D. R., WU, Y. M., TIEN, J. C., CAO, X., SIMKO, S. A., APEL, I. J., BAWA, P., KREGEL, S., NARAYANAN, S. P., RASKIND, G., ELLISON, S. J., PAROLIA, A., ZELENKA-WANG, S., MCMURRY, L., SU, F., WANG, R., CHENG, Y., DELEKTA, A. D., MEI, Z., PRETTO, C. D., WANG, S., MEHRA, R., SEXTON, J. Z. & CHINNAIYAN, A. M. 2020. Targeting transcriptional regulation of SARS-CoV-2 entry factors ACE2 and TMPRSS2. Proc Natl Acad Sci U S A.
RAHMAN, N., BASHARAT, Z., YOUSUF, M., CASTALDO, G., RASTRELLI, L. & KHAN, H. 2020. Virtual Screening of Natural Products against Type II Transmembrane Serine Protease (TMPRSS2), the Priming Agent of Coronavirus 2 (SARS-CoV-2). Molecules, 25.
RAIMONDI, C., BRASH, J. T., FANTIN, A. & RUHRBERG, C. 2016. NRP1 function and targeting in neurovascular development and eye disease. Prog Retin Eye Res, 52, 64-83.
RIVA, L., YUAN, S., YIN, X., MARTIN-SANCHO, L., MATSUNAGA, N., BURGSTALLER-MUEHLBACHER, S., PACHE, L., DE JESUS, P. P., HULL, M. V., CHANG, M., CHAN, J. F.-W., CAO, J., POON, V. K.-M., HERBERT, K., NGUYEN, T.-T., PU, Y., NGUYEN, C., RUBANOV, A., MARTINEZ-SOBRIDO, L., LIU, W.-C., MIORIN, L., WHITE, K. M., JOHNSON, J. R., BENNER, C., SUN, R., SCHULTZ, P. G., SU, A., GARCIA-SASTRE, A., CHATTERJEE, A. K., YUEN, K.-Y. & CHANDA, S. K. 2020. A Large-scale Drug Repositioning Survey for SARS-CoV-2 Antivirals. bioRxiv, 2020.04.16.044016.
ROBBIANI, D. F., GAEBLER, C., MUECKSCH, F., LORENZI, J. C. C., WANG, Z., CHO, A., AGUDELO, M., BARNES, C. O., GAZUMYAN, A., FINKIN, S., HAGGLOF, T., OLIVEIRA, T. Y., VIANT, C., HURLEY, A., HOFFMANN, H. H., MILLARD, K. G., KOST, R. G., CIPOLLA, M., GORDON, K., BIANCHINI, F., CHEN, S. T., RAMOS, V., PATEL, R., DIZON, J., SHIMELIOVICH, I., MENDOZA, P., HARTWEGER, H., NOGUEIRA, L., PACK, M., HOROWITZ, J., SCHMIDT, F., WEISBLUM, Y., MICHAILIDIS, E., ASHBROOK, A. W., WALTARI, E., PAK, J. E., HUEY-TUBMAN, K. E., KORANDA, N., HOFFMAN, P. R., WEST, A. P., JR., RICE, C. M., HATZIIOANNOU, T., BJORKMAN, P. J., BIENIASZ, P. D., CASKEY, M. & NUSSENZWEIG, M. C. 2020. Convergent antibody responses to SARS-CoV-2 in convalescent individuals. Nature, 584, 437-442.
ROSSI, A., DEVERAUX, Q., TURK, B. & SALI, A. 2004. Comprehensive search for cysteine cathepsins in the human genome. Biol Chem, 385, 363-72.
SACCO, M.D., MA, C., LAGARIAS, P., GAO, A., TOWNSEND, J.A., MENG, X., DUBE, P., ZHANG, X., HU, Y., KITAMURA, N., et al. (2020). Structure and inhibition of the SARS-CoV-2 main protease reveal strategy for developing dual inhibitors against M(pro) and cathepsin L. Sci Adv 6(50):eabe0751.
SHANG, J., WAN, Y., LUO, C., YE, G., GENG, Q., AUERBACH, A. & LI, F. 2020. Cell entry mechanisms of SARS-CoV-2. Proc Natl Acad Sci U S A, 117, 11727-11734.
SHIRATO, K., KAWASE, M. & MATSUYAMA, S. 2018. Wild-type human coronaviruses prefer cell-surface TMPRSS2 to endosomal cathepsins for cell entry. Virology, 517, 9-15.
SIMMONS, G., GOSALIA, D. N., RENNEKAMP, A. J., REEVES, J. D., DIAMOND, S. L. & BATES, P. 2005. Inhibitors of cathepsin L prevent severe acute respiratory syndrome coronavirus entry. Proc Natl Acad Sci U S A, 102, 11876-81.
SINGH, M., BANSAL, V. & FESCHOTTE, C. 2020. A single-cell RNA expression map of human coronavirus entry factors. bioRxiv.
SNIJDER, E.J., BREDENBEEK, P.J., DOBBE, J.C., THIEL, V., ZIEBUHR, J., POON, L.L.M., GUAN, Y., ROZANOV, M., SPAAN, W.J.M., AND GORBALENYA, A.E. (2003). Unique and Conserved Features of Genome and Proteome of SARS-coronavirus, an Early Split-off From the Coronavirus Group 2 Lineage. Journal of Molecular Biology 331, 991-1004.
SNIJDER, E.J., LIMPENS, R., DE WILDE, A.H., DE JONG, A.W.M., ZEVENHOVEN-DOBBE, J.C., MAIER, H.J., FAAS, F., KOSTER, A.J., AND BARCENA, M. (2020). A unifying structural and functional model of the coronavirus replication organelle: Tracking down RNA synthesis. PLoS Biol 18, e3000715.
SUBRAMANIAN, A., VERNON, K. A., SLYPER, M., WALDMAN, J., LUECKEN, M. D., GOSIK, K., DUBINSKY, D., CUOCO, M. S., KELLER, K., PURNELL, J., NGUYEN, L., DIONNE, D., ROZENBLATT-ROSEN, O., WEINS, A., REGEV, A. & GREKA, A. 2020. RAAS blockade, kidney disease, and expression of ACE2, the entry receptor for SARS-CoV-2, in kidney epithelial and endothelial cells.
UNIPROTKB - O14786 (NRP1_HUMAN)
V'KOVSKI, P., KRATZEL, A., STEINER, S., STALDER, H., AND THIEL, V. (2021). Coronavirus biology and replication: implications for SARS-CoV-2. Nat Rev Microbiol. 19, 155–170.
WALLS, A. C., TORTORICI, M. A., BOSCH, B. J., FRENZ, B., ROTTIER, P. J. M., DIMAIO, F., REY, F. A. & VEESLER, D. 2016. Cryo-electron microscopy structure of a coronavirus spike glycoprotein trimer. Nature, 531, 114-117.
WANG, Y., LIU, M. & GAO, J. 2020. Enhanced receptor binding of SARS-CoV-2 through networks of hydrogen-bonding and hydrophobic interactions. Proc Natl Acad Sci U S A, 117, 13967-13974.
YAMAMOTO, M., KISO, M., SAKAI-TAGAWA, Y., IWATSUKI-HORIMOTO, K., IMAI, M., TAKEDA, M., KINOSHITA, N., OHMAGARI, N., GOHDA, J., SEMBA, K., MATSUDA, Z., KAWAGUCHI, Y., KAWAOKA, Y. & INOUE, J. I. 2020. The Anticoagulant Nafamostat Potently Inhibits SARS-CoV-2 S Protein-Mediated Fusion in a Cell Fusion Assay System and Viral Infection In Vitro in a Cell-Type-Dependent Manner. Viruses, 12.
YANG, N. & SHEN, H.-M. 2020. Targeting the Endocytic Pathway and Autophagy Process as a Novel Therapeutic Strategy in COVID-19. International Journal of Biological Sciences, 16, 1724-1731.
YUAN, M., WU, N. C., ZHU, X., LEE, C. D., SO, R. T. Y., LV, H., MOK, C. K. P. & WILSON, I. A. 2020. A highly conserved cryptic epitope in the receptor binding domains of SARS-CoV-2 and SARS-CoV. Science, 368, 630-633.
ZANG, R., GOMEZ CASTRO, M. F., MCCUNE, B. T., ZENG, Q., ROTHLAUF, P. W., SONNEK, N. M., LIU, Z., BRULOIS, K. F., WANG, X., GREENBERG, H. B., DIAMOND, M. S., CIORBA, M. A., WHELAN, S. P. J. & DING, S. 2020. TMPRSS2 and TMPRSS4 promote SARS-CoV-2 infection of human small intestinal enterocytes. Sci Immunol, 5.
ZIEGLER, C. G. K., ALLON, S. J., NYQUIST, S. K., MBANO, I. M., MIAO, V. N., TZOUANAS, C. N., CAO, Y., YOUSIF, A. S., BALS, J., HAUSER, B. M., FELDMAN, J., MUUS, C., WADSWORTH, M. H., 2ND, KAZER, S. W., HUGHES, T. K., DORAN, B., GATTER, G. J., VUKOVIC, M., TALIAFERRO, F., MEAD, B. E., GUO, Z., WANG, J. P., GRAS, D., PLAISANT, M., ANSARI, M., ANGELIDIS, I., ADLER, H., SUCRE, J. M. S., TAYLOR, C. J., LIN, B., WAGHRAY, A., MITSIALIS, V., DWYER, D. F., BUCHHEIT, K. M., BOYCE, J. A., BARRETT, N. A., LAIDLAW, T. M., CARROLL, S. L., COLONNA, L., TKACHEV, V., PETERSON, C. W., YU, A., ZHENG, H. B., GIDEON, H. P., WINCHELL, C. G., LIN, P. L., BINGLE, C. D., SNAPPER, S. B., KROPSKI, J. A., THEIS, F. J., SCHILLER, H. B., ZARAGOSI, L. E., BARBRY, P., LESLIE, A., KIEM, H. P., FLYNN, J. L., FORTUNE, S. M., BERGER, B., FINBERG, R. W., KEAN, L. S., GARBER, M., SCHMIDT, A. G., LINGWOOD, D., SHALEK, A. K., ORDOVAS-MONTANES, J., [e-mail address], H. C. A. L. B. N. E. A. & NETWORK, H. C. A. L. B. 2020. SARS-CoV-2 Receptor ACE2 Is an Interferon-Stimulated Gene in Human Airway Epithelial Cells and Is Detected in Specific Cell Subsets across Tissues. Cell, 181, 1016-1035 e19.